MNXR190706: Aerobactin transport via ABC system (periplasm)

Reaction: Aerobactin (MNXM1101937) [side 1] + H(+) (MNXM1) [side 1] + ADP (MNXM40333) [side 1] + phosphate (MNXM9) [side 1] = Aerobactin (MNXM1101937) [side 2] + ATP (MNXM3) [side 1] + H2O (WATER) [side 1]
Mass and charge balanced. Transport between compartments.
Compounds:
- Aerobactin (MNXM1101937; biggM:arbtn_fe3), C22H33FeN4O13, charge -1, SMILES CC(=O)N(O)CCCCC(NC(=O)CC(O)(CC(=O)NC(CCCCN(O)C(C)=O)C(=O)[O-])C(=O)[O-])C(=O)[O-].[Fe+2]
- H(+) (MNXM1; mnx:PROTON), H, charge 1, SMILES [H+]
- ADP (MNXM40333; chebi:456216), C10H12N5O10P2, charge -3, SMILES NC1=NC=NC2=C1N=CN2[C@@H]1O[C@H](COP(=O)([O-])OP(=O)([O-])[O-])[C@@H](O)[C@H]1O
- phosphate (MNXM9; chebi:43474), HO4P, charge -2, SMILES [H]OP(=O)([O-])[O-]
- ATP (MNXM3; chebi:30616), C10H12N5O13P3, charge -4, SMILES NC1=NC=NC2=C1N=CN2[C@@H]1O[C@H](COP(=O)([O-])OP(=O)([O-])OP(=O)([O-])[O-])[C@@H](O)[C@H]1O
- H2O (WATER; mnx:WATER), H2O, charge 0, SMILES [H]O[H]

The same reaction in each source database:
- BiGG ARBTNabcpp (Aerobactin transport via ABC system (periplasm)): ADP C10H12N5O10P2 [cytosol] + Aerobactin [cytosol] + H+ [cytosol] + Phosphate [cytosol] = ATP C10H12N5O13P3 [cytosol] + H2O H2O [cytosol] + Aerobactin [periplasm]
